Reaction: S-Adenosyl-L-methionine + D-threo-Isocitrate <-> Unknown + S-Adenosyl-L-homocysteine (SABIO-RK)
MetaNetX Reaction: MNXR172907

Escherichia coli: trans-aconitate 2-methyltransferase (EC 2.1.1.144).
  - S-Adenosyl-L-methionine + D-threo-Isocitrate => S-Adenosyl-L-homocysteine + Unknown; rate law Michaelis-Menten; recombinant; pH 7, 37 °C; concentration(S-Adenosyl-L-methionine) 2e-06 M, Km(D-threo-Isocitrate) 0.0104 ± 0.0001 M, Vmax 1.2e-07 ± 6.667e-09 mol s^-1 g^-1, Vmax/Km(D-threo-Isocitrate) 1.15e-05 l g^-1 s^-1, concentration(D-threo-Isocitrate) 0.0002 to 0.05 M
Also curated for: Escherichia coli EC 2.1.1.144 trans-aconitate 2-methyltransferase (PMID 11695919); Saccharomyces cerevisiae EC 2.1.1.145 trans-aconitate 3-methyltransferase (PMID 11695919).